Regulation of MITF-M-dependent genes involved in extracellular matrix, focal adhesion and epithelial-to-mesenchymal transition

Organism: Homo sapiens
Source: Reactome R-HSA-9926550

Part of: MITF-M-dependent gene expression

Studies in melanoma cells have identified MITF-M as a regulator of targets involved in extracellular matrix organization (ECM), focal adhesion (FA) and epithelial-to-mesenchymal transition (EMT) (Dilshat et al, 2021). siRNA-mediated knockdown of MITF-M in the SKMel28 melanoma cell line causes morphological and cytoskeletal changes and promotes formation of aggregates on matrigel, consistent with a role for MITF-M in ECM organization and EMT. CUT-and-RUN analysis identified 101 genes associated with ECM and FA organization that are directly bound by MITF-M and that show increased expression upon siRNA MITF-knockdown (Dilshat et al, 2021), implicating MITF-M as a repressor of these targets in melanoma cells. Of these, 42 were additionally identified as direct MITF-M targets by ChIP-seq in two independent melanoma cell line studies (Laurette et al, 2015; Webster et al, 2014). MITF-M expression levels are correlated with different cellular phenotypes, with high levels corresponding to a more proliferative phenotype and low levels to a quiescent/invasive phenotype, EMT and drug resistance (reviewed in Rambow et al, 2019). Consistent with a role for MITF-M in phenotypic change, EMT-related genes such as CDH1 (E-cadherin), CDH2 (N-cadherin), SOX2 and ZEB1 were also identified as direct MITF-M targets (Dilshat et al, 2021).
Evidence (PubMed): 31575676, 33438577, 25803486, 24443471

Steps in order:

Reaction 1: MITF-M binds CDH2 gene
Expression of CDH2 (N-cadherin) is increased upon CRISPR- or siRNA-mediated knockdown of MITF-M in melanoma cells. Upregulation of CDH2 was confirmed by RT-qPCR and by Western blot analysis (Dishat et al, 2021). CUT-and-RUN and ChIP-seq analysis shows that MITF-M binds to the CDH2 gene region and cognate binding sites are identified by motif analysis (Dilshat et al, 2021; Laurette et al, 2015).
Equation: CDH2 gene + MITF-M dimer -> MITF-M dimer:CDH2 gene
Compartment: nucleoplasm
Where:
  MITF-M dimer = complex of 2 MITF-M
  MITF-M dimer:CDH2 gene = complex of CDH2 gene, MITF-M dimer
Evidence (PubMed): 33438577, 25803486
Follows, from another pathway: MITF dimerizes (in Transcriptional and post-translational regulation of MITF-M expression and activity)
Leads to: step 2

Reaction 2: MITF-M-dependent CDH2 gene expression
The CDH2 gene encodes N-cadherin, a calcium-dependent cell adhesion protein. CDH2 gene has been identified as a target of MITF-M-dependent repression in melanoma cells (DIlshat et al, 2021: Laurette et al, 2015). Consistent with this, siRNA- or CRISPR-mediated knockdown of MITF-M increases CDH2 expression, confirmed by RT-qPCR and Western blot analysis (Dilshat et al, 2021).
CDH2 is generally considered to be a mesenchymal marker and its upregulation is associated with epithelial-to-mesenchymal transition (EMT) (reviewed in Brabletz et al, 2021).
Equation: CDH2 gene [nucleoplasm] -> CDH2 [plasma membrane]
Negative regulators: MITF-M dimer:CDH2 gene [nucleoplasm] (active unit: MITF-M dimer)
Evidence (PubMed): 33438577, 34459003, 25803486

Reaction 3: MITF-M binds ITGA2 gene
ITGA2, encoding integrin alpha-2, has been identified as a direct target of MITF-M regulation in melanoma cells (Dilshat et al, 2021; Webster et al, 2014; Laurette et al, 2015). MITF-M binds to a cognate motif at the ITGA2 locus as assessed by ChIP-seq and CUT-and-RUN analysis (Dilshat et al, 2021; Webster et al, 2014; Laurette et al, 2015). CRISPR- or siRNA-mediated knockdown of MITF-M in melanoma cell lines results in upregulation of ITGA2 expression, implicating MITF-M as a negative regulator of ITGA2 (Dilshat et al, 2021).
Equation: MITF-M dimer + ITGA2 gene -> MITF-M dimer:ITGA2 gene
Compartment: nucleoplasm
Where:
  MITF-M dimer:ITGA2 gene = complex of MITF-M dimer, ITGA2 gene
Evidence (PubMed): 33438577, 25803486, 24443471
Follows, from another pathway: MITF dimerizes (in Transcriptional and post-translational regulation of MITF-M expression and activity)
Leads to: step 4

Reaction 4: MITF-M-dependent ITGA2 gene expression
ITGA2 encodes integrin alpha-2, an integrin receptor that dimerizes with ITGB1 (integrin beta-1) to bind laminin, collagen, fibronectin and E-cadherin in the extracellular matrix (Emsley et al, 2000; Emsley et al, 2004; Tiger et al, 2001; reviewed in Campbell and Humphries, 2011; Pang et al, 2023). MITF-M binds to the ITGA2 gene to repress its expression in melanoma cells as assessed by MITF-M knockdown, ChIP-seq, microarray and CUT-and-RUN analysis (Dilshat et al, 2021; Webster et al, 2014; Laurette et al, 2015).
MITF-M represses the expression of genes involved in extracellular matrix organization, focal adhesions and epithelial-to-mesenchymal transitions to impact the invasive/proliferative phenotype of the cell. Low levels of MITF-M are associated with a quiescent/invasive phenotype, while higher levels of MITF-M support proliferative growth (Dilshat et al, 2021; Carreira et al, 2006; Hoek et al, 2008; reviewed in Rambow et al, 2019).
Equation: ITGA2 gene [nucleoplasm] -> ITGA2 [plasma membrane]
Negative regulators: MITF-M dimer:ITGA2 gene [nucleoplasm] (active unit: MITF-M dimer)
Evidence (PubMed): 21421922, 31575676, 36588107, 33438577, 19067971, 11518510, 17182868, 25803486, 10778855, 14698296, 24443471

Reaction 5: MITF-M binds EDIL3 gene
MITF-M binds at the EDIL3 gene to repress its expression as assessed by CRISPR- and si/shRNA-mediated MITF-M knockdown, ChIP-seq and CUT-and-RUN DNA binding analysis (Dilshat et al, 2021; Laurette et al, 2015, Webster et al, 2014). EDIL3 (EGF-like repeat and discoidin 1-like domain containing protein 3, also known as DEL1) encodes a secreted protein that binds integrins by virtue of its EGF repeats and with phosphatidylserine and glycosaminoglycans through its discoidin I-like domain (Hidai et al, 1998; Schurpf et al, 2012; Hidai et al, 2007; reviewed in Li et al, 2021). EDIL3 plays roles in inflammation, cell adhesion and invasion (reviewed in Li et al, 2021; Jiang et al, 2024).
Equation: EDIL3 gene + MITF-M dimer -> MITF-M dimer:EDIL3 gene
Compartment: nucleoplasm
Where:
  MITF-M dimer:EDIL3 gene = complex of EDIL3 gene, MITF-M dimer
Evidence (PubMed): 33438577, 9420328, 22601780, 34217213, 39206385, 25803486, 24443471, 17701220
Follows, from another pathway: MITF dimerizes (in Transcriptional and post-translational regulation of MITF-M expression and activity)
Leads to: step 6

Reaction 6: MITF-M-dependent EDIL3 gene expression
EDIL3 encodes a 52 kDa secreted protein that binds to integrins, glycosaminoglycans and phosphatidylserine through its EGF domains and discoidin-1 like domains, respectively (reviewed in Li et al, 2021; Jiang et al, 2024). EDIL3 has roles in inflammation, cell adhesion and invasion and has been identified as a target of MITF-M-mediated repression in melanoma cells (Dilshat et al, 2021; Webster et al, 2014; Laurette et al, 2015).
Equation: EDIL3 gene [nucleoplasm] -> EDIL3 [extracellular region]
Negative regulators: MITF-M dimer:EDIL3 gene [nucleoplasm] (active unit: MITF-M dimer)
Evidence (PubMed): 33438577, 34217213, 39206385, 25803486, 24443471

Reaction 7: MITF-M binds PXN gene
MITF-M binds to a cognate site in the PXN gene to negatively regulate its expression as assessed by ChIP-seq, CUT-and-RUN and transcriptomic analyses (Webster et al, 2014; Laurette et al, 2015; Dilshat et al, 2021). Through its regulation of expression of genes involved in extracellular matrix organization, focal adhesions and epithelial-to-mesenchymal transition, MITF-M modulates the morphology and invasive behaviour of cells (Carreira et al, 2006; Dilshat et al, 2021; reviewed in Rambow et al, 2019; Goding and Arnheiter, 2019).
Equation: MITF-M dimer + PXN gene -> MITF-M dimer:PXN gene
Compartment: nucleoplasm
Where:
  MITF-M dimer:PXN gene = complex of MITF-M dimer, PXN gene
Evidence (PubMed): 31575676, 33438577, 17182868, 31123060, 25803486, 24443471
Follows, from another pathway: MITF dimerizes (in Transcriptional and post-translational regulation of MITF-M expression and activity)
Leads to: step 8

Reaction 8: MITF-M-dependent PXN gene expression
MITF-M negatively regulates PXN expression in melanoma cells (Dilshat et al, 2021; Webster et al, 2014; Laurette et al, 2015). PXN encodes paxillin, a key scaffolding protein in the formation of focal adhesions (reviewed in Turner, 2000). Through the regulation of genes involved in focal adhesions and extracellular matrix organization, MITF-M acts as a rheostat on cellular behaviours such as quiescence, invasiveness, proliferation and differentiation (Carreira et al, 2006; reviewed in Rambow et al, 2019; Goding and Arnheiter, 2019).
Equation: PXN gene [nucleoplasm] -> PXN [cytosol]
Negative regulators: MITF-M dimer:PXN gene [nucleoplasm] (active unit: MITF-M dimer)
Evidence (PubMed): 31575676, 33438577, 11146675, 17182868, 31123060, 25803486, 24443471

Reaction 9: MITF-M binds CDH1 gene
MITF-M binds to promoter and intronic elements of the E-cadherin (CDH1) to upregulate its expression as assessed by electrophoretic mobility shift and reporter gene assay, ChIP-seq and CUT-and-RUN DNA binding assay (Mansky et al, 2002; Dilshat et al, 2021; Laurette et al, 2015). Consistent with this, protein and mRNA levels of CDH1 are upregulated in melanoma cell lines upon CRISPR-mediated knockdown of MITF-M, as determined by Western and RT-qPCR (Dilshat et al, 2021).
Equation: CDH1 gene + MITF-M dimer -> MITF-M dimer:CDH1 gene
Compartment: nucleoplasm
Where:
  MITF-M dimer:CDH1 gene = complex of CDH1 gene, MITF-M dimer
Evidence (PubMed): 33438577, 11818451, 25803486
Follows, from another pathway: MITF dimerizes (in Transcriptional and post-translational regulation of MITF-M expression and activity)
Leads to: step 10

Reaction 10: MITF-M-dependent CDH1 gene expression
Expression of E-cadherin (CDH1) is upregulated in an MITF-M dependent manner during melanocyte lineage differentiation and in melanoma cells (Mansky et al, 2002; Dilshat et al, 2021; Laurette et al, 2015).
Changes in relative levels of E- and N-cadherin contribute to migration of neural crest cells during melanocyte differentiation, and also play a role during the development of melanoma (Li et al, 2001; Gupta et al, 2005; LaBonne et al, 2000; reviewed in Mort et al, 2015).
Equation: CDH1 gene [nucleoplasm] -> CDH1(155-882) [plasma membrane]
Positive regulators: MITF-M dimer:CDH1 gene [nucleoplasm] (active unit: MITF dimer)
Evidence (PubMed): 33438577, 11325858, 16142232, 25670789, 10772801, 25803486

Reaction 11: MITF-M binds ZEB1 gene
MITF-M binds to a cognate element in the ZEB1 locus to repress its expression as assessed by CUT-and-RUN DNA binding analysis and ChIP-seq (Webster et al, 2014; Laurette et al, 2015; Dilshat et al, 2021). Consistent with this, expression levels of MITF and ZEB1 are inversely correlated in analysis of TCGA data, and ZEB1 expression is upregulated in tumors expressing low levels of MITF and in CRISPR-mediated knockout melanoma cell lines (Dilshat et al, 2021).
Equation: MITF-M dimer + ZEB1 gene -> MITF-M dimer:ZEB1 gene
Compartment: nucleoplasm
Where:
  MITF-M dimer:ZEB1 gene = complex of MITF-M dimer, ZEB1 gene
Evidence (PubMed): 33438577, 25803486, 24443471
Follows, from another pathway: MITF dimerizes (in Transcriptional and post-translational regulation of MITF-M expression and activity)
Leads to: step 12

Reaction 12: MITF-M-dependent ZEB1 gene expression
ZEB1 is a zinc finger transcriptional repressor. Through its repression of the CDH1 gene (E-cadherin), ZEB1 promotes epithelial-to-mesenchymal transition (EMT; Sanchez-Tillo et al 2010). ZEB1 has itself been identified as a potential direct target of MITF-dependent repression by CUT-and-RUN and ChIP-seq analysis (Laurette et al, 2015; Webster et al, 2014; Dilshat et al, 2021), in this way contributing to the role of MITF in regulating EMT (Dilshat et al, 2021).
Equation: ZEB1 gene -> ZEB1
Compartment: nucleoplasm
Negative regulators: MITF-M dimer:ZEB1 gene (active unit: MITF dimer)
Evidence (PubMed): 33438577, 20418909, 25803486, 24443471

Reaction 13: MITF-M binds SERPINE1 gene
SERPINE1 was identified as a direct transcriptional target of MITF-M-dependent expression in melanoma cells as assessed by ChIP-seq, CUT-and-RUN DNA binding analysis and DNA binding motif analysis (Dilshat et al, 2021; Laurette et al, 2015; Webster et al, 2014). Knockdown of MITF-M by CRISPR or si/sh RNA results in upregulation of SERPINE1 gene expression, consistent with a role for MITF-M as a repressor at this gene (Dilshat et al, 2021).
Equation: MITF-M dimer + SERPINE1 gene -> MITF-M dimer:SERPINE gene
Compartment: nucleoplasm
Where:
  MITF-M dimer:SERPINE gene = complex of MITF-M dimer, SERPINE1 gene
Evidence (PubMed): 33438577, 25803486, 24443471
Follows, from another pathway: MITF dimerizes (in Transcriptional and post-translational regulation of MITF-M expression and activity)
Leads to: step 14

Reaction 14: MITF-M-dependent SERPINE1 gene expression
SERPINE1, also known as Plasminogen activator inhibitor I (PAI-1), is a serine protease inhibitor with canonical roles in fibrinolysis (reviewed in Morrow and Mutch, 2023). More recently, roles for SERPINE1 have been identified in extracellular matrix remodeling, tumor cell invasion and migration independent of its protease activity (Kjoeller et al, 1997; Degryse et al, 2004; reviewed in Pavon et al, 2016). SERPINE1 inhibits the formation of plasmin at the plasma membrane, restricting the plasmin-dependent degradation of the ECM (reviewed in Pavon et al, 2016).
SERPINE1 has been identified as a direct target of MITF-M-dependent regulation in melanoma cells by ChIP-seq, CUT-and-RUN DNA binding analysis and CRISPR- and si/shRNA-mediated MITF-M knockdown (Dilshat et al, 2021; Webster et al, 2014; Laurette et al, 2015).
Equation: SERPINE1 gene [nucleoplasm] -> SERPINE1 [extracellular region]
Negative regulators: MITF-M dimer:SERPINE gene [nucleoplasm] (active unit: MITF-M dimer)
Evidence (PubMed): 9168821, 36522166, 27385000, 33438577, 15001579, 25803486, 24443471

Reaction 15: MITF-M binds GXYLT2 gene
MITF-M binds to the GXLYT2 gene to repress expression in melanoma cells as assessed by ChIP-seq, CRISPR and si/shRNA-mediated knockdown and CUT-and-RUN DNA binding analysis (Laurette et al, 2015; Webster et al, 2014; Dilshat et al, 2021). GXYLT2 encodes a glycosyltransferase that extends glycosylation groups of NOTCH proteins (Sethi et al, 2010). GXYLT2 has been implicated in the regulation of cell growth and migration in cancer through its impact on Notch signaling and may also play a role in epithelial-to-mesenchymal transition in gastric cancer (Cui et al, 2019; Song et al, 2023; Zhao and Cai, 2025), consistent with a role for MITF-M in regulating these processes (reviewed in Goding and Arnheiter, 2019; Rambow et al, 2019).
Equation: MITF-M dimer + GXYLT2 gene -> MITF-M dimer:GXYLT2 gene
Compartment: nucleoplasm
Where:
  MITF-M dimer:GXYLT2 gene = complex of MITF-M dimer, GXYLT2 gene
Evidence (PubMed): 19940119, 31575676, 33438577, 39492929, 31123060, 37986328, 25803486, 24443471, 30716301
Follows, from another pathway: MITF dimerizes (in Transcriptional and post-translational regulation of MITF-M expression and activity)
Leads to: step 16

Reaction 16: MITF-M-dependent GXYLT2 gene expression
MITF-M is implicated as a direct repressor of GXYLT2 expression in melanoma cells (Dilshat et al, 2021; Webster et al, 2014; Laurette et al, 2015). GXYLT2 encodes a gycosyltransferase that extends the sugar moieties on the EGF repeats of Notch proteins, and has been implicated in cell growth, migration and epithelial-to-mesenchymal transition in cancer cells (Sethi et al, 2010; Cui et al, 2019; Song et al, 2023; Zhao et al, 2024).
Equation: GXYLT2 gene [nucleoplasm] -> GXYLT2 [plasma membrane]
Negative regulators: MITF-M dimer:GXYLT2 gene [nucleoplasm] (active unit: MITF dimer)
Evidence (PubMed): 19940119, 33438577, 39492929, 37986328, 25803486, 24443471, 30716301

Reaction 17: MITF-M binds STT3B gene
STT3B was identified as a target of MITF-M-dependent repression in melanoma cells by CRISPR- or si/shRNA-mediated knockdown, ChIP-seq and CUT-and-RUN DNA binding analysis (Laurette et al, 2015; Webster et al, 2014: Dilshat et al, 2021). Global DNA binding motif analysis identified a MITF-M binding site at the STT3B locus, but neither reporter gene nor mutational analysis with the identified motif has been conducted (Dilshat et al, 2021).
Equation: MITF-M dimer + STT3B gene -> MITF-M dimer:STT3B gene
Compartment: nucleoplasm
Where:
  MITF-M dimer:STT3B gene = complex of MITF-M dimer, STT3B gene
Evidence (PubMed): 33438577, 25803486, 24443471
Follows, from another pathway: MITF dimerizes (in Transcriptional and post-translational regulation of MITF-M expression and activity)
Leads to: step 18

Reaction 18: MITF-M-dependent STT3B gene expression
STT3B encodes the catalytic subunit of the oligosaccharyl transferase (OST), the enzyme that catalyzes the initial posttranslational addition of glycans to proteins in the endoplasmic reticulum (Ramirez et al, 2019). STT3B was one of a number of genes involved in glycosaminoglycan metabolism identified as an MITF-M target gene in melanoma cells (Dilshat et al, 2021; Laurette et al, 2015; Webster et al, 2014). Although the specific effect of MITF-M-dependent STT3B expression has not been extensively examined, changes in glycosylation of integrins, collagens and other proteins has been shown to impact extracellular matrix organization, formation of focal adhesions, immune evasion and epithelial-to-mesenchymal transitions in cancers (Gardelli et al, 2021; Marsico et al, 2018; Hu et al, 2023)
Equation: STT3B gene [nucleoplasm] -> STT3B [endoplasmic reticulum membrane]
Negative regulators: MITF-M dimer:STT3B gene [nucleoplasm] (active unit: MITF dimer)
Evidence (PubMed): 30064662, 33068069, 31831667, 33438577, 36990999, 25803486, 24443471

Reaction 19: MITF-M binds SOX2 gene
SOX2 was identified as a putative MITF-M target gene in melanoma cells (Dilshat et al, 2021). CRISP-R or siRNA-mediated knockdown of MITF-M increases expression of SOX2, suggesting that MITF-M negatively regulates SOX2 expression (Dilshat et al, 2021). Motif analysis at the SOX2 locus identifies candidate MITF-M binding sites, and MITF-M has been shown to bind at SOX2 by CUT-and-RUN DNA binding analysis and by ChIP-seq (Dilshat et al, 2021; Laurette et al, 2015).
Equation: SOX2 gene + MITF-M dimer -> MITF-M dimer:SOX2 gene
Compartment: nucleoplasm
Where:
  MITF-M dimer:SOX2 gene = complex of SOX2 gene, MITF-M dimer
Evidence (PubMed): 33438577, 25803486
Follows, from another pathway: MITF dimerizes (in Transcriptional and post-translational regulation of MITF-M expression and activity)
Leads to: step 20

Reaction 20: MITF-M-dependent SOX2 gene expression
Global expression and DNA binding analysis suggests that the SOX2 gene is a target of MITF-M-dependent repression in melanoma cells (Dilshat et al, 2021; Laurette et al, 2015). SOX2 is a transcriptional repressor that is present on the promoter of the MITF gene in neural crest cells prior to melanocyte fate specification. With FOXD3, SOX2 represses MITF expression and promotes instead the development of the Schwann cell precursor fate (Adameyko et al, 2012). Although the mechanisms for lifting SOX2-mediated repression in the melanocyte cell line are not known, once expressed, MITF itself represses further SOX2 expression (Adameyko et al, 2012; reviewed in Mort et al, 2015; Goding and Arnheiter, 2019). Although SOX2 is upregulated in many cancers, its role in tumor progression in melanoma is not entirely clear (Weina et al, 2016; Schaefer et al, 2017; reviewed in Novak et al, 2020)
Equation: SOX2 gene -> SOX2
Compartment: nucleoplasm
Negative regulators: MITF-M dimer:SOX2 gene (active unit: MITF dimer)
Evidence (PubMed): 27105574, 33438577, 25670789, 31123060, 25803486, 22186729, 28368416, 31412296

Reaction 21: MITF-M binds PXDN gene
MITF-M binds to the PXDN gene to repress its expression in melanoma cells. CRISPR- or siRNA-mediated MITF-M knockdown increases expression of PXDN, consistent with a repressive role for MITF-M at this locus. CUT-and-RUN and binding site motif analayses suggest that MITF-M binds directly to the PXDN gene region to repress its expression (Dilshat et al, 2021).
PXDN plays a role in extracellular matrix organization (ECM) and stability through its collagen crosslinking activity (Peterfi et al, 2009; Lee et al, 2020). By regulating the expression of PXDN and other ECM and focal adhesion-related genes, MITF-M impacts the balance of proliferative (higher MITF-M levels) versus quiescent or invasive properties of melanoma cells (lower MITF-M levels), as described by the "rheostat model" (Carreira et al, 2006; Dilshat et al, 2021; reviewed in Goding and Arnheiter, 2019; Rambow et al, 2019).
Equation: MITF-M dimer + PXDN gene -> MITF-M dimer:PXDN gene
Compartment: nucleoplasm
Where:
  MITF-M dimer:PXDN gene = complex of MITF-M dimer, PXDN gene
Evidence (PubMed): 31575676, 19590037, 33438577, 17182868, 31123060, 32543734
Follows, from another pathway: MITF dimerizes (in Transcriptional and post-translational regulation of MITF-M expression and activity)
Leads to: step 22

Reaction 22: MITF-M-dependent PXDN gene expression
PXDN (peroxidasin) is a heme-containing peroxidase that catalyzes the oxidation of bromide during the formation of collagen sulfilimine cross-links. Through its role in the assembly and stability of collagen fibers, PXDN contributes to the formation the formation and signaling of the extracellular matrix (Peterfi et al, 2009; Lee et al, 2020; reviewed in Cheng and Shi 2022). PXDN expression is repressed in melanoma cells in a manner that depends on MITF-M (Dilshat et al, 2021).
Equation: PXDN gene [nucleoplasm] -> PXDN [extracellular region]
Negative regulators: MITF-M dimer:PXDN gene [nucleoplasm] (active unit: MITF-M dimer)
Evidence (PubMed): 35219848, 19590037, 33438577, 32543734

Members (12): CDH1, CDH2, EDIL3, GXYLT2, ITGA2, MITF, PXDN, PXN, SERPINE1, SOX2, STT3B, ZEB1